Ligand: INS
Organism: Homo sapiens
Protein name: Insulin

Receptors in cell-cell communication lists:
1. INSR (Insulin receptor): listed by Baccin 2019 (via LIANA), CellCall (via LIANA), CellChatDB (via LIANA), CellChatDB v2, CellPhoneDB (via LIANA), CellPhoneDB v5, CellTalkDB, Cellinker (via LIANA), ConnectomeDB2025, Guide to Pharmacology (via LIANA), ICELLNET v2, LIANA consensus, LRdb, NicheNet v1, NicheNet v2, OmniPath ligrecextra, Pavlicev 2017, Qiao 2014, Ramilowski 2015, connectomeDB2020, iTALK; INSULIN signalling; secreted signaling; KEGG: hsa04911; Signaling by Insulin-like precursor; ligand-receptor; Growth factor: Insulin family; secreted ligand; literature supported; stimulation; PMID 24633815, 2550426, 1654905, 19902173, 22832498, 32483339, 31436533, 19752148, 29061371, 36171189, 23223021, 35177603, 34208786, 29512653, 23302862, 29069585, 8393875, 25092300, 21317886, 21743783, 23363978, 29604334, 30356040, 15870194, 16956584, 30197476, 11278498, 20332342, 23304064, 36181268, 18988627, 22521887, 35074483, 36310231, 31727777, 26374090, 33293421, 35289328, 31206703, 24296476, 26245346, 23331499
2. IGF1R (Insulin-like growth factor 1 receptor): listed by Baccin 2019 (via LIANA), CellCall (via LIANA), CellTalkDB, Cellinker (via LIANA), ConnectomeDB2025, ICELLNET v2, LIANA consensus, LRdb, NicheNet v1, NicheNet v2, OmniPath ligrecextra, Qiao 2014, Ramilowski 2015, connectomeDB2020, iTALK; Growth factor; secreted ligand; literature supported; predicted; stimulation; PMID 1851182, 32275863, 23331499, 18988627
3. LRP2 (Low-density lipoprotein receptor-related protein 2): listed by Baccin 2019 (via LIANA), CellTalkDB, Cellinker (via LIANA), ConnectomeDB2025, LIANA consensus, LRdb, NicheNet v1, NicheNet v2, OmniPath ligrecextra, Qiao 2014, Ramilowski 2015, connectomeDB2020, iTALK; secreted ligand; inferred from the human pair; literature supported; predicted; PMID 9773776, 16713569
4. LILRB1 (Leukocyte immunoglobulin-like receptor subfamily B member 1): listed by CellPhoneDB (via LIANA), CellTalkDB, LIANA consensus; PMID 32103204
5. LILRB2 (Leukocyte immunoglobulin-like receptor subfamily B member 2): listed by CellPhoneDB (via LIANA), CellTalkDB, LIANA consensus; PMID 32103204
6. HLA-DQA2 (HLA class II histocompatibility antigen, DQ alpha 2 chain): listed by NicheNet v1, Qiao 2014; predicted
7. FOLR1 (Folate receptor alpha): listed by NicheNet v1; predicted
8. HLA-DQA1 (HLA class II histocompatibility antigen, DQ alpha 1 chain): listed by NicheNet v1; predicted
9. HLA-DQB1 (HLA class II histocompatibility antigen, DQ beta 1 chain): listed by NicheNet v1; predicted